K-252b (cpd23127) in ModelSEED biochemistry

formula C26H18N3O5, charge -1, mass 453.0; SMILES C[C@]12OC(C[C@@]1(O)C(=O)[O-])n1c3ccccc3c3c4c(c5c6ccccc6n2c5c31)CNC4=O; InChIKey AMSOPBXQXSAAAC-WOPPVIIVSA-M

Synonyms: K252b

MetaCyc CPD-11889

Formed in:
- 2-deoxy-5-keto-dihydrostreptosyl-K252c <=> 2 H+ + K-252b (rxn21223)
- Acceptor + 2-deoxy-5-keto-dihydrostreptosyl-K252c <=> K-252b + Donor-H2 (rxn41774)
Consumed in:
- K-252b + Methylated-methyl-acceptors <=> K-252a + Demethylated-methyl-acceptors (rxn21224)